Fatty acid metabolism in Chlamydomonas reinhardtii
Subsystem of iRC1080, a genome-scale metabolic model of Chlamydomonas reinhardtii. It holds 46 reactions and 20 genes.

1. Long-chain-fatty-acid-[acyl-carrier-protein] ligase (18:0) (AACPS6_1), EC 6.2.1.20
   Acyl carrier protein + ATP + Octadecanoate (n-C18:0) => AMP + H+ + Octadecanoyl-ACP (n-C18:0ACP) + Diphosphate  (chloroplast)
   Genes: CRv4_Au5_s13_g4608_t1 and CRv4_Au5_s6_g13391_t1

2. Acetyl CoA C acetyltransferase  octanoyl CoA   peroxisomal (ACACT4p), EC 2.3.1.9, 2.3.1.16
   3-Oxodecanoyl-CoA + CoA <=> Acetyl-CoA + Octanoyl-CoA (n-C8:0CoA)  (peroxisome/glyoxysome)
   Genes: CRv4_Au5_s17_g7516_t1

3. Acetyl-CoA:acetyl-CoA C-acetyltransferase (ACACT1x), EC 2.3.1.9
   2 Acetyl-CoA <=> Acetoacetyl-CoA + CoA  (peroxisome/glyoxysome)
   Genes: CRv4_Au5_s2_g9723_t1

4. (S)-3-Hydroxybutanoyl-CoA:NAD oxidoreductase (HACD1x), EC 1.1.1.35
   Acetoacetyl-CoA + H+ + NADH <=> (S)-3-Hydroxybutanoyl-CoA + NAD+  (peroxisome/glyoxysome)
   Genes: CRv4_Au5_s16_g6952_t1 or CRv4_Au5_s17_g7577_t1 or CRv4_Au5_s6_g13556_t1 or CRv4_Au5_s6_g13557_t1

5. (S)-3-Hydroxybutanoyl-CoA hydro-lyase (ECOAH1x), EC 4.2.1.150, 4.2.1.17, 4.2.1.55
   (S)-3-Hydroxybutanoyl-CoA <=> Crotonoyl-CoA + H2O  (peroxisome/glyoxysome)
   Genes: CRv4_Au5_s6_g13557_t1

6. Butanoyl-CoA:acetyl-CoA C-butanoyltransferase (ACACT2), EC 2.3.1.9, 2.3.1.16
   3-Oxohexanoyl-CoA + CoA <=> Acetyl-CoA + Butanoyl-CoA  (peroxisome/glyoxysome)
   Genes: CRv4_Au5_s17_g7516_t1 or CRv4_Au5_s2_g9723_t1

7. Hexanoyl-CoA:acetyl-CoA C-acyltransferase (ACACT3), EC 2.3.1.9
   3-Oxooctanoyl-CoA + CoA <=> Acetyl-CoA + Hexanoyl-CoA (n-C6:0CoA)  (peroxisome/glyoxysome)
   Genes: CRv4_Au5_s17_g7516_t1

8. Acetyl CoA C acyltransferase  decanoyl CoA   peroxisomal (ACACT5p), EC 2.3.1.9
   3-Oxododecanoyl-CoA + CoA <=> Acetyl-CoA + Decanoyl-CoA (n-C10:0CoA)  (peroxisome/glyoxysome)
   Genes: CRv4_Au5_s17_g7516_t1

9. Acetyl CoA C acetyltransferase  dodecanoyl   peroxisomal (ACACT6p), EC 2.3.1.9, 2.3.1.16
   3-Oxotetradecanoyl-CoA + CoA <=> Acetyl-CoA + Dodecanoyl-CoA (n-C12:0CoA)  (peroxisome/glyoxysome)
   Genes: CRv4_Au5_s17_g7516_t1

10. Acetyl CoA acyltransferase  tetradecanoyl CoA   peroxisomal (ACACT7p), EC 2.3.1.9, 2.3.1.16, 2.3.1.155
   3-Oxohexadecanoyl-CoA + CoA <=> Acetyl-CoA + Tetradecanoyl-CoA (n-C14:0CoA)  (peroxisome/glyoxysome)
   Genes: CRv4_Au5_s17_g7516_t1

11. Tetradecanoyl-CoA:(acceptor) 2,3-oxidoreductase (ACOA140OR), EC 1.3.99.3, 1.3.8.9, 1.3.99.-, 1.3.3.6, 1.3.8.8, 1.3.8.7
   FAD + Tetradecanoyl-CoA (n-C14:0CoA) => FADH2 + Trans-Tetradec-2-enoyl-CoA  (peroxisome/glyoxysome)
   Genes: CRv4_Au5_s12_g3635_t1 or CRv4_Au5_s16_g6799_t1 or CRv4_Au5_s16_g6833_t1 or CRv4_Au5_s16_g6953_t1 or CRv4_Au5_s17_g7462_t1

12. 3 hydroxyacyl CoA dehydratase  3 hydroxytetradecanoyl CoA   peroxisomal (ECOAH6p), EC 4.2.1.17, 4.2.1.74
   (S)-3-Hydroxytetradecanoyl-CoA <=> H2O + Trans-Tetradec-2-enoyl-CoA  (peroxisome/glyoxysome)
   Genes: CRv4_Au5_s6_g13557_t1

13. Lauroyl-CoA:(acceptor) 2,3-oxidoreductase (ACOA120OR), EC 1.3.99.3, 1.3.99.-, 1.3.3.6, 1.3.8.8, 1.3.8.7
   Dodecanoyl-CoA (n-C12:0CoA) + FAD => Trans-Dodec-2-enoyl-CoA + FADH2  (peroxisome/glyoxysome)
   Genes: CRv4_Au5_s12_g3635_t1 or CRv4_Au5_s16_g6799_t1 or CRv4_Au5_s16_g6833_t1 or CRv4_Au5_s16_g6953_t1 or CRv4_Au5_s17_g7462_t1

14. 3 hydroxyacyl CoA dehydratase  3 hydroxydodecanoyl CoA   peroxisomal (ECOAH5p), EC 4.2.1.17, 4.2.1.74
   (S)-3-Hydroxydodecanoyl-CoA <=> Trans-Dodec-2-enoyl-CoA + H2O  (peroxisome/glyoxysome)
   Genes: CRv4_Au5_s6_g13557_t1

15. Decanoyl-CoA:(acceptor) 2,3-oxidoreductase (ACOA100OR), EC 1.3.99.3
   Decanoyl-CoA (n-C10:0CoA) + FAD => Trans-Dec-2-enoyl-CoA + FADH2  (peroxisome/glyoxysome)
   Genes: CRv4_Au5_s12_g3635_t1 or CRv4_Au5_s16_g6799_t1 or CRv4_Au5_s16_g6833_t1 or CRv4_Au5_s16_g6953_t1 or CRv4_Au5_s17_g7462_t1

16. 3 hydroxyacyl CoA dehydratase  3 hydroxydecanoyl CoA   peroxisomal (ECOAH4p), EC 4.2.1.17, 4.2.1.74
   (S)-3-Hydroxydecanoyl-CoA <=> Trans-Dec-2-enoyl-CoA + H2O  (peroxisome/glyoxysome)
   Genes: CRv4_Au5_s6_g13557_t1

17. Hexanoyl-CoA:(acceptor) 2,3-oxidoreductase (ACOA60OR), EC 1.3.99.3
   FAD + Hexanoyl-CoA (n-C6:0CoA) => FADH2 + Trans-Hex-2-enoyl-CoA  (peroxisome/glyoxysome)
   Genes: CRv4_Au5_s12_g3635_t1 or CRv4_Au5_s16_g6799_t1 or CRv4_Au5_s16_g6833_t1 or CRv4_Au5_s16_g6953_t1 or CRv4_Au5_s17_g7462_t1 or CRv4_Au5_s6_g13324_t1

18. (S)-Hydroxyhexanoyl-CoA hydro-lyase (ECOAH2_1), EC 4.2.1.17, 4.2.1.74
   H2O + Trans-Hex-2-enoyl-CoA <=> (S)-3-Hydroxyhexanoyl-CoA  (peroxisome/glyoxysome)
   Genes: CRv4_Au5_s6_g13557_t1

19. (S)-hydroxyhexanoyl-CoA:NAD oxidoreductase (HACD2_1), EC 1.1.1.35, 1.1.1.211
   (S)-3-Hydroxyhexanoyl-CoA + NAD+ <=> 3-Oxohexanoyl-CoA + H+ + NADH  (peroxisome/glyoxysome)
   Genes: CRv4_Au5_s16_g6952_t1 or CRv4_Au5_s17_g7577_t1 or CRv4_Au5_s6_g13556_t1 or CRv4_Au5_s6_g13557_t1

20. Butanoyl-CoA:oxygen 2-oxidoreductase (ACOA40OR), EC 1.3.99.3, 1.3.8.1, 1.3.99.-, 1.3.3.6, 1.3.8.7
   Butanoyl-CoA + FAD => Crotonoyl-CoA + FADH2  (peroxisome/glyoxysome)
   Genes: CRv4_Au5_s12_g3635_t1 or CRv4_Au5_s16_g6799_t1 or CRv4_Au5_s16_g6833_t1 or CRv4_Au5_s16_g6953_t1 or CRv4_Au5_s17_g7462_t1 or CRv4_Au5_s6_g13324_t1

21. Octanoyl-CoA:oxygen 2-oxidoreductase (ACOA80OR), EC 1.3.99.3, 1.3.99.-, 1.3.3.6, 1.3.8.8, 1.3.8.7
   FAD + Octanoyl-CoA (n-C8:0CoA) => FADH2 + Trans-Oct-2-enoyl-CoA  (peroxisome/glyoxysome)
   Genes: CRv4_Au5_s12_g3635_t1 or CRv4_Au5_s16_g6799_t1 or CRv4_Au5_s16_g6833_t1 or CRv4_Au5_s16_g6953_t1 or CRv4_Au5_s17_g7462_t1

22. (S)-Hydroxyoctanoyl-CoA hydro-lyase (ECOAH3_1), EC 4.2.1.17, 4.2.1.74
   H2O + Trans-Oct-2-enoyl-CoA <=> (S)-3-Hydroxyoctanoyl-CoA  (peroxisome/glyoxysome)
   Genes: CRv4_Au5_s6_g13557_t1

23. (S)-hydroxyoctanoyl-CoA:NAD oxidoreductase (HACD3_1), EC 1.1.1.35, 1.1.1.211
   (S)-3-Hydroxyoctanoyl-CoA + NAD+ <=> 3-Oxooctanoyl-CoA + H+ + NADH  (peroxisome/glyoxysome)
   Genes: CRv4_Au5_s16_g6952_t1 or CRv4_Au5_s17_g7577_t1 or CRv4_Au5_s6_g13556_t1 or CRv4_Au5_s6_g13557_t1

24. Long-chain-fatty-acid-[acyl-carrier-protein] ligase (18:1(9Z)) (AACP1819ZS)
   Acyl carrier protein + ATP + Octadecenoate (18:1(9Z)) => AMP + H+ + Cis-octadec-9-enoyl-[acyl-carrier protein] ((9Z)-n-C18:1) + Diphosphate  (chloroplast)
   Genes: CRv4_Au5_s13_g4608_t1 and CRv4_Au5_s6_g13391_t1

25. Long-chain-fatty-acid-[acyl-carrier-protein] ligase (14:0) (AACPS1_1), EC 6.2.1.20
   Acyl carrier protein + ATP + Tetradecanoate (n-C14:0) => AMP + H+ + Myristoyl-ACP (n-C14:0ACP) + Diphosphate  (chloroplast)
   Genes: CRv4_Au5_s13_g4608_t1 and CRv4_Au5_s6_g13391_t1

26. Long-chain-fatty-acid-[acyl-carrier-protein] ligase (16:0) (AACPS3_1), EC 6.2.1.20
   Acyl carrier protein + ATP + Hexadecanoate (n-C16:0) => AMP + H+ + Palmitoyl-ACP (n-C16:0ACP) + Diphosphate  (chloroplast)
   Genes: CRv4_Au5_s13_g4608_t1 and CRv4_Au5_s6_g13391_t1

27. Long-chain-fatty-acid-[acyl-carrier-protein] ligase (16:1(9Z)) (AACPS4_1)
   Acyl carrier protein + ATP + Hexadecenoate (n-C16:1) => AMP + H+ + Cis-hexadec-9-enoyl-[acyl-carrier protein] (n-C16:1) + Diphosphate  (chloroplast)
   Genes: CRv4_Au5_s13_g4608_t1 and CRv4_Au5_s6_g13391_t1

28. Long-chain-fatty-acid-[acyl-carrier-protein] ligase (18:1(11Z)) (AACPS5_1)
   Acyl carrier protein + ATP + Octadecenoate (n-C18:1) => AMP + H+ + Cis-octadec-11-enoyl-[acyl-carrier protein] (n-C18:1) + Diphosphate  (chloroplast)
   Genes: CRv4_Au5_s13_g4608_t1 and CRv4_Au5_s6_g13391_t1

29. Palmitoyl-CoA:oxygen 2-oxidoreductase (ACOA160OR), EC 1.3.99.3, 1.3.8.9, 1.3.99.-, 1.3.3.6, 1.3.8.8, 1.3.8.7
   FAD + Palmitoyl-CoA (n-C16:0CoA) => FADH2 + Trans-Hexadec-2-enoyl-CoA  (peroxisome/glyoxysome)
   Genes: CRv4_Au5_s12_g3635_t1 or CRv4_Au5_s16_g6799_t1 or CRv4_Au5_s16_g6833_t1 or CRv4_Au5_s16_g6953_t1 or CRv4_Au5_s17_g7462_t1

30. 3 hydroxyacyl CoA dehydratase  3 hydroxyhexadecanoyl CoA   peroxisomal (ECOAH7p), EC 4.2.1.17, 4.2.1.74
   (S)-3-Hydroxyhexadecanoyl-CoA <=> H2O + Trans-Hexadec-2-enoyl-CoA  (peroxisome/glyoxysome)
   Genes: CRv4_Au5_s6_g13557_t1

31. Coniferonic acid:CoA ligase (AMP-forming) (CACOAL)
   ATP + Coniferonic acid (18:4(5Z,9Z,12Z,15Z)) + CoA => AMP + Coniferonyl-coa + H+ + Diphosphate  (cytosol)
   Genes: CRv4_Au5_s12_g3222_t1 or CRv4_Au5_s13_g4399_t1 or CRv4_Au5_s3_g10787_t1

32. 3 hydroxyacyl CoA dehydrogenase  3 oxohexadecanoyl CoA   peroxisomal (HACD7p), EC 1.1.1.35, 1.1.1.211
   3-Oxohexadecanoyl-CoA + H+ + NADH <=> (S)-3-Hydroxyhexadecanoyl-CoA + NAD+  (peroxisome/glyoxysome)
   Genes: CRv4_Au5_s16_g6952_t1 or CRv4_Au5_s17_g7577_t1 or CRv4_Au5_s6_g13556_t1 or CRv4_Au5_s6_g13557_t1

33. Linoleic acid:CoA ligase (AMP-forming) (FACOAL1821), EC 6.2.1.3
   ATP + CoA + Linoleic acid (all cis C18:2) n-6 => AMP + Linoleic coenzyme A + Diphosphate  (cytosol)
   Genes: CRv4_Au5_s12_g3222_t1 or CRv4_Au5_s13_g4399_t1 or CRv4_Au5_s3_g10787_t1

34. Alpha-Linolenic acid:CoA ligase (AMP-forming) (FACOAL1832), EC 6.2.1.3
   ATP + CoA + Alpha-Linolenic acid, C18:3, n-3 => AMP + Alpha-Linolenoyl-CoA + Diphosphate  (cytosol)
   Genes: CRv4_Au5_s12_g3222_t1 or CRv4_Au5_s13_g4399_t1 or CRv4_Au5_s3_g10787_t1

35. Gamma-Linolenic acid:CoA ligase (AMP-forming) (FACOAL1831)
   ATP + CoA + Gamma-linolenic acid => AMP + Gamma-linolenoyl-CoA + Diphosphate  (cytosol)
   Genes: CRv4_Au5_s12_g3222_t1 or CRv4_Au5_s13_g4399_t1 or CRv4_Au5_s3_g10787_t1

36. Pinolenic acid:CoA ligase (AMP-forming) (PACOAL)
   ATP + CoA + Pinolenic acid (18:3(5Z,9Z,12Z)) => AMP + Pinolenyl-coa + Diphosphate  (cytosol)
   Genes: CRv4_Au5_s12_g3222_t1 or CRv4_Au5_s13_g4399_t1 or CRv4_Au5_s3_g10787_t1

37. Fatty acid  CoA ligase  hexadecanoate (FACOAL160), EC 6.2.1.3
   ATP + CoA + Hexadecanoate (n-C16:0) => AMP + Palmitoyl-CoA (n-C16:0CoA) + Diphosphate  (cytosol)
   Genes: CRv4_Au5_s12_g3222_t1 or CRv4_Au5_s13_g4399_t1 or CRv4_Au5_s3_g10787_t1

38. 3 hydroxyacyl CoA dehydrogenase  3 oxodecanoyl CoA   peroxisomal (HACD4p), EC 1.1.1.35, 1.1.1.211
   3-Oxodecanoyl-CoA + H+ + NADH <=> (S)-3-Hydroxydecanoyl-CoA + NAD+  (peroxisome/glyoxysome)
   Genes: CRv4_Au5_s16_g6952_t1 or CRv4_Au5_s17_g7577_t1 or CRv4_Au5_s6_g13556_t1 or CRv4_Au5_s6_g13557_t1

39. 3 hydroxyacyl CoA dehydrogenase  3 oxodecanoyl CoA   peroxisomal (HACD5p), EC 1.1.1.35, 1.1.1.211
   3-Oxododecanoyl-CoA + H+ + NADH <=> (S)-3-Hydroxydodecanoyl-CoA + NAD+  (peroxisome/glyoxysome)
   Genes: CRv4_Au5_s16_g6952_t1 or CRv4_Au5_s17_g7577_t1 or CRv4_Au5_s6_g13556_t1 or CRv4_Au5_s6_g13557_t1

40. 3 Hydroxyacyl CoA dehydrogenase  3 oxotetradecanoyl CoA   peroxisomal (HACD6p), EC 1.1.1.35, 1.1.1.211
   3-Oxotetradecanoyl-CoA + H+ + NADH <=> (S)-3-Hydroxytetradecanoyl-CoA + NAD+  (peroxisome/glyoxysome)
   Genes: CRv4_Au5_s16_g6952_t1 or CRv4_Au5_s17_g7577_t1 or CRv4_Au5_s6_g13556_t1 or CRv4_Au5_s6_g13557_t1

41. Cytochrome P-450 reductase, chloroplast (CYTP450Rh), EC 1.6.2.4
   Oxidized flavoprotein (cytochrome P-450) + H+ + NADPH <=> Reduced flavoprotein (cytochrome P-450) + NADP+  (chloroplast)
   Genes: CRv4_Au5_s1_g1752_t1

42. Fatty acid omega-hydroxylase (12:0) (FAH120)
   Reduced flavoprotein (cytochrome P-450) + Dodecanoate (n-C12:0) + O2 => Oxidized flavoprotein (cytochrome P-450) + H2O + Omega hydroxy dodecanoate (n-C12:0)  (chloroplast)
   Genes: CRv4_Au5_s3_g10234_t1 and CRv4_Au5_s3_g11329_t1

43. Fatty acid omega-hydroxylase (14:0) (FAH140)
   Reduced flavoprotein (cytochrome P-450) + O2 + Tetradecanoate (n-C14:0) => Oxidized flavoprotein (cytochrome P-450) + H2O + Omega hydroxy tetradecanoate (n-C14:0)  (chloroplast)
   Genes: CRv4_Au5_s3_g10234_t1 and CRv4_Au5_s3_g11329_t1

44. Fatty acid omega-hydroxylase (16:0) (FAH160)
   Reduced flavoprotein (cytochrome P-450) + Hexadecanoate (n-C16:0) + O2 => Oxidized flavoprotein (cytochrome P-450) + H2O + Omega hydroxy hexadecanoate (n-C16:0)  (chloroplast)
   Genes: CRv4_Au5_s3_g10234_t1 and CRv4_Au5_s3_g11329_t1

45. Fatty acid omega-hydroxylase (18:1(9Z)) (FAH1819Z)
   Reduced flavoprotein (cytochrome P-450) + O2 + Octadecenoate (18:1(9Z)) => Oxidized flavoprotein (cytochrome P-450) + H2O + Omega hydroxy octadecenoate (18:1(9Z))  (chloroplast)
   Genes: CRv4_Au5_s3_g10234_t1 and CRv4_Au5_s3_g11329_t1

46. Fatty acid omega-hydroxylase (18:2(9Z,12Z)) (FAH1829Z12Z)
   Reduced flavoprotein (cytochrome P-450) + Linoleic acid (all cis C18:2) n-6 + O2 => Oxidized flavoprotein (cytochrome P-450) + H2O + Omega hydroxy linoleate (18:2(9Z,12Z))  (chloroplast)
   Genes: CRv4_Au5_s3_g10234_t1 and CRv4_Au5_s3_g11329_t1